Relations of Saccharomyces cerevisiae apocytochrome c in KEGG, through Pathway Commons
The pairs below are inferred automatically from reactions and complexes. Any citations are for those, not for the pair itself.

apocytochrome c is used to produce cytochrome c.
apocytochrome c reacts with Heme.